Organism: Escherichia coli K-12 MG1655
General function: plasma membrane

Gene Ontology:
Function: integral component of membrane; plasma membrane

Protein: Paraquat-inducible protein A (pqiA, b0950, UniProt P0AFL9)